MNXR136863: enoyl-coa hydratase (c18:1(c9))

Reaction: cis-3-hydroxyoctadec-9-enoyl-coa = trans,cis-octadec-2,9-enoyl-coa + H2O
Not balanced or not checked.
Compounds:
- cis-3-hydroxyoctadec-9-enoyl-coa (MNXM10990; seedM:cpd16633)
- trans,cis-octadec-2,9-enoyl-coa (MNXM13056; seedM:cpd16631)
- H2O (WATER; mnx:WATER), H2O, charge 0, SMILES [H]O[H]

The same reaction in each source database:
- ModelSEED rxn12278 (enoyl-coa hydratase (c18:1(c9)); C18:1(C9)-2ENOYLCOA-HYDRATASE-RXN): H2O + trans,cis-octadec-2,9-enoyl-coa = cis-3-hydroxyoctadec-9-enoyl-coa
